hsa-miR-1255b-5p
Homo sapiens, miRTarBase

Content: experimentally tested microRNA to target interactions; genes are those of the organism named

Weak evidence from HITS-CLIP, PMID 19536157 (2):
- CAMK4 (calcium/calmodulin dependent protein kinase IV)
- KAT7 (lysine acetyltransferase 7)

Weak evidence from HITS-CLIP, PMID 21572407 (1):
GPR50

Weak evidence from HITS-CLIP, PMID 23824327 (5):
CAPN6, FUS, ICAM1, RAPGEF1, SLC1A1

Weak evidence from HITS-CLIP, PMID 24906430 (2):
ENDOD1, FAM241A

Weak evidence from HITS-CLIP, PMID 27418678 (3):
- NKAIN1 (sodium/potassium transporting ATPase interacting 1)
- NMNAT2 (nicotinamide nucleotide adenylyltransferase 2)
- ST18 (ST18 C2H2C-type zinc finger transcription factor)

Weak evidence from PAR-CLIP, PMID 20371350 (8):
CRKL, DNAJC24, HIPK1, LCOR, MEIS3P1, RLN2, SLC7A5, ZBTB37

Weak evidence from PAR-CLIP, PMID 21572407 (9):
- BASP1 (brain abundant membrane attached signal protein 1)
- CCND2 (cyclin D2)
- EPHA4 (EPH receptor A4)
- ITGA2 (integrin subunit alpha 2)
- MDM2 (MDM2 proto-oncogene)
- SLC71A2 (solute carrier family 71 member 2)
- UTP6 (UTP6 small subunit processome component)
- ZKSCAN8 (zinc finger with KRAB and SCAN domains 8)
- ZNF766 (zinc finger protein 766)

Weak evidence from PAR-CLIP, PMID 22012620 (8):
- CYGB (cytoglobin)
- TNFSF14 (TNF superfamily member 14)
- GPR137C (G protein-coupled receptor 137C)
- DNAJB4 (DnaJ heat shock protein family (Hsp40) member B4)
- ALG10B (ALG10 alpha-1,2-glucosyltransferase B)
- SPC25 (SPC25 component of NDC80 kinetochore complex)
- ZNF333 (zinc finger protein 333)
- EPHA2 (EPH receptor A2)

Weak evidence from PAR-CLIP, PMID 22100165 (3):
GAS7, POFUT1, AIRIM

Weak evidence from PAR-CLIP, PMID 23446348 (4):
- PCBP2 (poly(rC) binding protein 2)
- CFAP418 (cilia and flagella associated protein 418)
- TMEM106B (transmembrane protein 106B)
- SLC2A3 (solute carrier family 2 member 3)

Weak evidence from PAR-CLIP, PMID 23592263 (32):
- CPS1 (carbamoyl-phosphate synthase 1)
- RNF168 (ring finger protein 168)
- VPS28 (VPS28 subunit of ESCRT-I)
- ILRUN (inflammation and lipid regulator with UBA-like and NBR1-like domains)
- MEF2D (myocyte enhancer factor 2D)
- RO60 (Ro60, Y RNA binding protein)
- MRPL9 (mitochondrial ribosomal protein L9)
- NAA20 (N-alpha-acetyltransferase 20, NatB catalytic subunit)
- ALDH3B1 (aldehyde dehydrogenase 3 family member B1)
- TAOK1 (TAO kinase 1)
- NCR3LG1 (natural killer cell cytotoxicity receptor 3 ligand 1)
- GATAD2B (GATA zinc finger domain containing 2B)
- PLAGL2 (PLAG1 like zinc finger 2)
- KCTD5 (potassium channel tetramerization domain containing 5)
- MNT (MAX network transcriptional repressor)
- EIF5AL1 (eukaryotic translation initiation factor 5A like 1)
- IFNLR1 (interferon lambda receptor 1)
- SLC38A4 (solute carrier family 38 member 4)
- PLXND1 (plexin D1)
- CHTF8 (chromosome transmission fidelity factor 8)
- KIAA1191 (KIAA1191)
- PDPR (pyruvate dehydrogenase phosphatase regulatory subunit)
- PIN1 (peptidylprolyl cis/trans isomerase, NIMA-interacting 1)
- RNF185 (ring finger protein 185)
- KMT5A (lysine methyltransferase 5A)
- MRPL12 (mitochondrial ribosomal protein L12)
- SAMD4B (sterile alpha motif domain containing 4B)
- MPDU1 (mannose-P-dolichol utilization defect 1)
- GPX7 (glutathione peroxidase 7)
- MAPK1 (mitogen-activated protein kinase 1)
- GRB2 (growth factor receptor bound protein 2)
- CKS2 (CDC28 protein kinase regulatory subunit 2)

Weak evidence from PAR-CLIP, PMID 24398324 (2):
SRRT, LITAF

Weak evidence from PAR-CLIP, PMID 26701625 (18):
- YWHAZ (tyrosine 3-monooxygenase/tryptophan 5-monooxygenase activation protein zeta)
- EIF5A (eukaryotic translation initiation factor 5A)
- SRD5A3 (steroid 5 alpha-reductase 3)
- HIC2 (HIC ZBTB transcriptional repressor 2)
- FOXP4 (forkhead box P4)
- TPI1 (triosephosphate isomerase 1)
- ZFP91 (ZFP91 zinc finger protein, atypical E3 ubiquitin ligase)
- NUP62 (nucleoporin 62)
- UBL5 (ubiquitin like 5)
- AGO2 (argonaute RISC catalytic component 2)
- DCXR (dicarbonyl and L-xylulose reductase)
- EEIG1 (estrogen-induced osteoclastogenesis regulator 1)
- PXN (paxillin)
- HDGF (heparin binding growth factor)
- PISD (phosphatidylserine decarboxylase)
- STK10 (serine/threonine kinase 10)
- SPATA2 (spermatogenesis associated 2)
- PTK7 (protein tyrosine kinase 7 (inactive))

Weak evidence from PAR-CLIP, PMID 27292025 (5):
- YWHAB (tyrosine 3-monooxygenase/tryptophan 5-monooxygenase activation protein beta)
- HTR5A-AS1 (HTR5A antisense RNA 1)
- SLC10A6 (solute carrier family 10 member 6)
- ITGA3 (integrin subunit alpha 3)
- TERT (telomerase reverse transcriptase)
